Malonyldaidzin (cpd14910) in ModelSEED biochemistry

formula C24H21O12, charge -1, mass 501.0; SMILES O=C([O-])CC(=O)OC[C@H]1O[C@@H](Oc2ccc3c(=O)c(-c4ccc(O)cc4)coc3c2)[C@H](O)[C@@H](O)[C@@H]1O; InChIKey MTXMHWSVSZKYBT-ASDZUOGYSA-M

KEGG C16191; MetaCyc CPD-3425

Formed in:
- Malonyl-CoA + Daidzin <=> CoA + Malonyldaidzin (rxn07535, EC 2.3.1.115)
- H2O + ATP + Malonyl-CoA + Daidzin <=> CoA + PPi + AMP + H+ + Malonyldaidzin (rxn23864, EC 2.3.1.115)
Consumed in:
- H2O + Malonyldaidzin => H+ + Malonate + Daidzin (rxn23865)